Organism: Bacillus cereus (strain ZK / E33L)

Sub-pathway: D-ribose 5-phosphate from beta-D-ribopyranose
Step 1 of 2: D-ribose pyranase, gene rbsD (BCE33L0576), UniProt Q63FY0, EC 5.4.99.62
  beta-D-ribopyranose = beta-D-ribofuranose [RHEA:25432]
  Location: Cytoplasm
  Function: Catalyzes the interconversion of beta-pyran and beta-furan forms of D-ribose.
  Evidence for the pathway: by sequence model

Pathway: D-ribose degradation (carbohydrate metabolism) in Bacillus cereus (strain ZK / E33L).
